glucosinolate biosynthesis from tyrosine (MetaCyc pathway; reactions matched in BKMS-react)

1. 3'-phosphoadenylyl sulfate + desulfo-p-hydroxy-benzylglucosinolate = adenosine 3',5'-bisphosphate + p-hydroxy-benzylglucosinolate
   enzyme:  (EC 2.8.2); aromatic desulfoglucosinolate sulfotransferase (EC 2.8.2.24) [Arabidopsis thaliana SOT16]
   note: natural substrates
   ids: KEGG R08662; MetaCyc RXN-18762; BRENDA BS358759
2. p-Hydroxyphenylacetothiohydroximate + UDP-glucose <=> p-Hydroxybenzyldesulphoglucosinolate + UDP
   enzyme: N-hydroxythioamide S-beta-glucosyltransferase (EC 2.4.1.195) [Arabidopsis thaliana UGT74B1]
   note: natural substrates
   ids: KEGG R08661; MetaCyc RXN-18761
3. S-(Hydroxyphenylacetothiohydroximoyl)-L-cysteine + H2O <=> p-Hydroxyphenylacetothiohydroximate + Pyruvate + Ammonia
   enzyme:  (EC 4.4.1); cysteine-S-conjugate beta-lyase (EC 4.4.1.13) [Homo sapiens KYAT1, KYAT3; Mus musculus Kyat1, Kyat3; Saccharomyces cerevisiae S288C IRC7, STR3; Escherichia coli K-12 malY, metC; Arabidopsis thaliana At3g57050; Bacillus subtilis subsp. subtilis str. 168 patB, metC]
   note: natural substrates
   ids: KEGG R08660; MetaCyc RXN-19596
4. (E)-(4-hydroxyphenyl)acetaldehyde oxime + dioxygen + reduced [NADPH-hemoprotein reductase] = 1-aci-nitro-2-(4-hydroxyphenyl)ethane + oxidized [NADPH-hemoprotein reductase] + H2O
   enzyme: no enzyme assigned
   note: natural substrates, generic, protein
   ids: MetaCyc RXN-18756
5. N-hydroxy-L-tyrosine + dioxygen + reduced [NADPH-hemoprotein reductase] = N,N-dihydroxy-L-tyrosine + oxidized [NADPH-hemoprotein reductase] + H2O
   enzyme: no enzyme assigned
   note: natural substrates, generic, protein
   ids: MetaCyc RXN-7748
6. L-tyrosine + dioxygen + reduced [NADPH-hemoprotein reductase] = N-hydroxy-L-tyrosine + H2O + oxidized [NADPH-hemoprotein reductase] + H+
   enzyme: no enzyme assigned
   note: natural substrates, generic, protein
   ids: MetaCyc TYROSINE-N-MONOOXYGENASE-RXN
7. 1-aci-nitro-2-(4-hydroxyphenyl)ethane + glutathione = (Z)-1-(glutathion-S-yl)-N-hydroxy-2-(4-hydroxyphenyl)ethan-1-imine + H2O
   enzyme: no enzyme assigned
   note: natural substrates
   ids: MetaCyc RXN-18757
8. N,N-dihydroxy-L-tyrosine = (E)-[4-hydroxyphenylacetaldehyde oxime] + CO2 + H2O
   enzyme: tyrosine N-monooxygenase (EC 1.14.14.36); no enzyme assigned
   note: second step of two-step reaction (R04460+R07190 or R06585), following after R04460   and last step of three-step reaction (see R10671, R00730+R04460+R07190); natural substrates
   ids: KEGG R07190; MetaCyc RXN-7749; BRENDA BR47357
9. (Z)-1-(glutathion-S-yl)-N-hydroxy-2-(4-hydroxyphenyl)ethan-1-imine + H2O = (Z)-1-(L-cysteinylglycin-S-yl)-N-hydroxy-2-(4-hydroxyphenyl)ethan-1-imine + L-glutamate
   enzyme: glucosinolate gamma-glutamyl hydrolase (EC 3.4.19.16) [Arabidopsis thaliana GGP1, GGP2, GGP3]
   note: natural substrates
   ids: MetaCyc RXN-18759
10. (Z)-1-(L-cysteinylglycin-S-yl)-N-hydroxy-2-(4-hydroxyphenyl)ethan-1-imine + H2O = (Z)-N-hydroxy-2-(4-hydroxyphenyl)acetimidothioate + L-seryl-glycine + H+
   enzyme:  (EC 4.4.1.M2)
   note: hypothetical reaction involving a C-S lyase. Co-product was not defined.; natural substrates
   ids: MetaCyc RXN-18760
11. (Z)-1-(L-cysteinylglycin-S-yl)-N-hydroxy-2-(4-hydroxyphenyl)ethan-1-imine + H2O = (Z)-1-(L-cystein-S-yl)-N-hydroxy-2-(4-hydroxyphenyl)ethan-1-imine + glycine
   enzyme: cysteinylglycine-S-conjugate dipeptidase (EC 3.4.13.23) [Homo sapiens LAP3; Mus musculus Lap3]
   note: natural substrates
   ids: MetaCyc RXN-19595
Gene names in square brackets are Swiss-Prot proteins with that EC number.